Relations of Homo sapiens POU2F1 in Comparative Toxicogenomics Database, through Pathway Commons
Gene-to-gene relations here were derived automatically, often by joining two papers through a shared chemical. They need not mean that one gene acts on the other.

POU2F1 has its expression controlled by CYP3A4 [PMID 33884520]; INS [PMID 28628672]; NOG [PMID 27188386].
POU2F1 has its state changed by ALDH1A1 [PMID 16352814, 27793605]; ALDH1A2 [PMID 10862743, 12547725, 16166285, 16352814, 16368932, 16818722 and 4 more]; ALDH1A3 [PMID 16207763, 16352814, 16836633, 17473173, 17526768, 18831967 and 1 more]; AQP7 [PMID 11972053, 32406909]; AQP9 [PMID 11972053, 19341753, 32406909]; AS3MT [PMID 28537708, 32406909]; CTSL [PMID 23968587, 32406909]; CYP26A1 [PMID 16352814, 18059332]; CYP26B1 [PMID 16352814, 29379198]; GSTO1 [PMID 16930657, 32406909]; HCAR2 [PMID 16352814, 16386710]; HCAR3 [PMID 16352814, 16386710]; HMOX1 [PMID 16352814, 21660147]; OGA; PNP [PMID 12928150, 19248796, 32406909]; PPARG [PMID 16352814]; PTGDS [PMID 16352814, 16386710]; PTGS1 [PMID 16352814, 16386710]; RDH10 [PMID 16352814, 16982809]; SDR16C5 [PMID 16352814, 27793605]; SLCO1B1 [PMID 16479312, 32406909].
POU2F1 is affected by 2,3,7,8-tetrachlorodibenzodioxine [PMID 16837569, 20106945, 20819909, 24058054, 32109520]; 2-naphthylamine [PMID 18247414]; 3-isobutyl-1-methyl-7H-xanthine [PMID 28628672]; 4,4'-sulfonyldiphenol [PMID 28628672, 31601247]; Arsenic Trioxide [PMID 20458559]; Nicotine [PMID 18247414]; Vincristine [PMID 23649840]; acrolein [PMID 32699268, 32845096]; aflatoxin B1 [PMID 30157460]; all-trans-retinoic acid [PMID 16352814]; alpha-pinene [PMID 32699268]; aristolochic acid A [PMID 33212167]; arsenite(3-) [PMID 32406909]; benzo[a]pyrene [PMID 18247414, 27901495, 30157460]; bisphenol A [PMID 28628672]; cadmium atom [PMID 35301059]; cadmium sulfate [PMID 18654764]; caffeine [PMID 35688186]; carbamazepine [PMID 24752500]; cobalt dichloride [PMID 18654764]; coenzyme Q10 [PMID 21370964]; crocidolite asbestos [PMID 25351596]; crotonaldehyde [PMID 20471460]; cyclosporin A [PMID 25562108]; dexamethasone [PMID 28628672].
POU2F1 is affected by diclofenac [PMID 24752500]; dorsomorphin [PMID 27188386]; enzyme inhibitor [PMID 23301498]; ethanol [PMID 11566570]; fenbuconazole [PMID 15942997]; formaldehyde [PMID 23649840]; gallic acid [PMID 34408198]; indometacin [PMID 28628672]; ionomycin [PMID 16241859]; ivermectin [PMID 32959892]; lead(II) chloride [PMID 18654764]; lipopolysaccharide [PMID 21370964]; methyl methanesulfonate [PMID 23649840]; ozone [PMID 32699268, 32845096]; phenobarbital [PMID 16837569]; phorbol 13-acetate 12-myristate [PMID 16241859]; rifampicin [PMID 16837569]; rotenone [PMID 29955902]; silicon dioxide [PMID 25351596]; tetrachloromethane [PMID 11566570]; trichostatin A [PMID 24935251]; valproic acid [PMID 21427059, 23179753, 27188386, 28001369]; volatile organic compound [PMID 32699268].
POU2F1 is in a complex with G3BP1; SPI1.